Complex: Mitochondrial NIAUFX iron-sulfur cluster assembly complex
Organism: Saccharomyces cerevisiae S288C
Complex Portal accession: CPX-392
Also called: NIAUFX Fe-S cluster assembly complex
Assembly: Heterododecamer

Required for the de novo synthesis of iron-sulfur (Fe-S) clusters within mitochondria, which is required for maturation of both mitochondrial and cytoplasmic [2Fe-2S] and [4Fe-4S] proteins. NFS1 provides sulfur for Fe-S cluster assembly by cleaving this atom from the side chain of the substrate L-cysteine and storing it in the form of a persulfide. The ISU1 scaffold protein performs the transient assembly of the 2Fe-2S cluster using persulfide sulfur and Fe(II). Electrons are provided by a mitochondrial ferredoxin, YAH1.

Gene Ontology: iron-sulfur cluster assembly (GO:0016226); iron-sulfur cluster assembly complex (GO:1990229); mitochondrion (GO:0005739); cysteine desulfurase activity (GO:0031071); ferroxidase activity (GO:0004322)

Components:
1. pyridoxal 5'-phosphate(2-) (CHEBI:597326), 2 copies
2. NFS1 (Cysteine desulfurase, UniProt P25374), 2 copies
3. ACP1 (Acyl carrier protein, mitochondrial, UniProt P32463), 2 copies
4. ISU1 (Iron sulfur cluster assembly protein 1, mitochondrial, UniProt Q03020), 2 copies
5. YFH1 (Frataxin homolog, mitochondrial, UniProt Q07540), 2 copies
6. YAH1 (Adrenodoxin homolog, mitochondrial, UniProt Q12184), 2 copies
7. ISD11 (Protein ISD11, UniProt Q6Q560), 2 copies

EC: 2.8.1.7, 1.16.3.1
Rhea reactions: RHEA:43892, RHEA:11148
Evidence: biological system reconstruction evidence based on inference from background scientific knowledge used in manual assertion (ECO:0005547)
References: PMID 24045011, PMID 26342079, PMID 27540631, PMID 34199378